EC 4.1.99.26: 3-amino-5-[(4-hydroxyphenyl)methyl]-4,4-dimethylpyrrolidin-2-one synthase (BRENDA)
MetaCyc pathways: mycofactocin biosynthesis

Ayikpoe, R.; Govindarajan, V.; Latham, J.A. Occurrence, function, and biosynthesis of mycofactocin (2019), Appl. Microbiol. Biotechnol., 103, 2903-2912 .
Organisms: Mycobacterium sp.
Natural substrates and products: C-terminal [mycofactocin precursor peptide]-glycyl-L-valyl-4-[2-aminoethenyl]phenol + S-adenosyl-L-methionine + AH2 -> C-terminal [mycofactocin precursor peptide]-glycyl-3-amino-5-[(4-hydroxyphenyl)methyl]-4,4-dimethylpyrrolidin-2-one + 5'-deoxyadenosine + L-methionine + A
Substrates and products: MftC reductively cleaves SAM to form a 5'-deoxyadenosine radical which in turn abstracts a hydrogen from the Cbeta of the C-terminal tyrosine. Following a subsequent abstraction of an electron from the substrate and the loss of the C-terminal carboxylate a new alpha/beta unsaturated bond is formed on the intermediate MftA**. In the next step of MftC catalysis, a second 5'-deoxyadenosine radical abstracts a hydrogen from the Cbeta of the penultimate valine residue. The Cbeta radical on the valine side chain forms a new bond with the sp2 hybridized C2 of the p-(2-aminoethenyl)phenol. As a result, the product from MftC catalysis, MftA*, contains a C-terminal 3-amino-5-[(p-hydroxyphenyl) methyl]-4,4-dimethyl-2-pyrrolidinone moiety
Cofactors: S-adenosyl-L-methionine
Function: evolution (architecture and distribution of the mycofactocin biosynthetic cluster, mftABCDEF, among the Actinobacteria phylum, overview. MftC belongs to a RS enzyme subfamily that contains an elongated C-terminal domain annotated as a SPASM domain, members are subtilosin A, pyrroloquinoline quinone, anaerobic sulfatase maturating enzyme, and mycofactocin. PqqE and MftC belong to a select group of RS-SPASM proteins that have been shown to form carbon-carbon bonds on their respective precursor peptide. The proteins associated with the RS-SPASM subfamily are known peptide modifiers that have been shown to catalyze intramolecular C-S bonds and C-C bonds and oxidative decarboxylation reactions on the precursor peptide. The mft cluster is evenly distributed in the genomes of both slow and rapid growing mycobacteria including notable species such as Mycobacterium tuberculosis, Mycobacterium avium, Mycobacterium bovis, Mycobacterium abscessus, Mycobacterium kansasii, Mycobacterium smegmatis, Mycobacterium ulcerans, Mycobacterium marinum, and Mycobacterium vanbaalenii. The average sequence identity of all MftC proteins within the Mycobacterium genus to the Mycobacterium tuberculosis strain H37Rv (Mtb) MftC is as high as 89%. Within the Actinobacteria phylum, the average sequence identity of MftC proteins to that of Mtb MftC remains quite high in genera such as Rhodococcus (79%), Nocardia (77%), Gordonia (79%), and Streptomyces (74%). But the sequence identity of MftC outside of the Actinobacteria undergoes a significant drop-off with averages in a range of 42% to 59%); metabolism (enzyme MftC is active in the mycofactocin biosynthetic pathway. Association and distribution of the mft genes. Potential molecular and physiological role of mycofactocin, and known biosynthetic steps involving MftA, MftB, MftC, and MftE in relation to pyrroloquinoline quinone biosynthesis, function of the remaining putative biosynthetic enzymes, MftD and MftF. Expression of the mycofactocin biosynthetic pathway is controlled by the regulator MftR, a member of the TetR family of regulators (TFRs). MftR is the mycofactocin regulator. In the first step of mycofactocin biosynthesis, MftC reductively cleaves SAM to form a 5'-deoxyadenosine radical which in turn abstracts a hydrogen from the Cbeta of the C-terminal tyrosine. Following a subsequent abstraction of an electron from the substrate and the loss of the C-terminal carboxylate, a new alpha/beta unsaturated bond is formed on the intermediate MftA**. In the next step of MftC catalysis, a second 5'-deoxyadenosine radical abstracts a hydrogen from the Cbeta of the penultimate valine residue. The Cbeta radical on the valine side chain forms a new bond with the sp2 hybridized C2 of the p-(2-aminoethenyl)phenol. As a result, the product from MftC catalysis, MftA*, contains a C-terminal 3-amino-5-[(p-hydroxyphenyl) methyl]-4,4-dimethyl-2-pyrrolidinone moiety); physiological function (the protein MftC is a putative radical S-adenosylmethionine (RS) enzyme with low sequence homology to the pyrroloquinoline quinone (PQQ) biosynthetic enzyme PqqE)
Names used: mftC

Ayikpoe, R.; Ngendahimana, T.; Langton, M.; Bonitatibus, S.; Walker, L.; Eaton, S.; Eaton, G.; Pandelia, M.; Elliott, S.; Latham, J. Spectroscopic and electrochemical characterization of the mycofactocin biosynthetic protein, MftC, provides insight into its redox flipping mechanism (2019), Biochemistry, 58, 940-950 .
Organisms: Mycobacterium ulcerans, Mycobacterium ulcerans Agy99
Protein: mftC (A0PM49) (mftC (A0PM49): cf. EC 1.3.98.7) [Mycobacterium ulcerans, Mycobacterium ulcerans Agy99]
Reaction and mechanism: C-terminal [mycofactocin precursor peptide]-glycyl-3-amino-5-[(4-hydroxyphenyl)methyl]-4,4-dimethylpyrrolidin-2-one + 5'-deoxyadenosine + L-methionine + A = C-terminal [mycofactocin precursor peptide]-glycyl-L-valyl-4-[2-aminoethenyl]phenol + S-adenosyl-L-methionine + AH2 (enzyme mechanism, overview) [Mycobacterium ulcerans]
Natural substrates and products: C-terminal [mycofactocin precursor peptide MftA]-glycyl-3-amino-5-[(4-hydroxyphenyl)methyl]-4,4-dimethylpyrrolidin-2-one + 5'-deoxyadenosine + L-methionine + A -> C-terminal [mycofactocin precursor peptide]-glycyl-L-valyl-4-[2-aminoethenyl]phenol + S-adenosyl-L-methionine + AH2 [Mycobacterium ulcerans]; C-terminal [mycofactocin precursor peptide]-glycyl-L-valyl-4-[2-aminoethenyl]phenol + S-adenosyl-L-methionine + AH2 -> C-terminal [mycofactocin precursor peptide]-glycyl-3-amino-5-[(4-hydroxyphenyl)methyl]-4,4-dimethylpyrrolidin-2-one + 5'-deoxyadenosine + L-methionine + A [Mycobacterium ulcerans]; enzyme additionally catalyzes the reaction of MftA peptide to MftA carrying the alpha/beta unsaturated bond, i.e. MftA**, reaction of EC 1.3.98.7 [Mycobacterium ulcerans, Mycobacterium ulcerans Agy99]
Substrates and products: MftC catalyzes the cleavage of SAM to form dAdo and it converts MftA to MftA* [Mycobacterium ulcerans]
Cofactors: S-adenosyl-L-methionine (MtfC is a radical S-adenosylmethionine (RS, SAM) protein) [Mycobacterium ulcerans]; S-adenosyl-L-methionine (residues Cys30, 34, and 37 are the radical S-adenosylmethionine ligands) [Mycobacterium ulcerans]; [4Fe-4S] cluster (an iron-sulfur protein) [Mycobacterium ulcerans]; [4Fe-4S]-center (MftC binds a radical S-adenosylmethionine [4Fe-4S] cluster and two auxiliary [4Fe-4S] clusters that are required for MftA modification. Presence of S-adenosylmethionine and MftA affects the environments of the radical S-adenosylmethionine and Aux I cluster whereas the Aux II cluster is unaffected by the substrates. All three cluster are required for cataylsis) [Mycobacterium ulcerans]
Metals and ions: Fe2+ (in a [4Fe-4S] clusters, all three [Fe-S] clusters are required for MftC modification of substrate MftA) [Mycobacterium ulcerans]; iron and sulfur quantification, identification of conserved cysteines in MftC, overview [Mycobacterium ulcerans]
Function: evolution (the enzyme belongs to a subset of the RS proteins that modify peptides belong to the SPASM subfamily (subtilosin A, pyrroloquinoline quinone, anaerobic sulfatase maturating enzyme, and mycofactocin) and are annotated as RS-SPASM proteins. RS-SPASM proteins are comprised of a prototypical TIM barrel fold which binds the RS [4Fe-4S] cluster involved in the homolytic cleavage of S-adenosylmethionine (SAM). In addition, they contain an elongated C-terminal SPASM domain which binds up to two additional auxiliary [Fe-S] clusters. The cluster proximal to the RS cluster (annotated as Aux I) is typically a [4Fe-4S] (with the exception of PqqE in which a [2Fe-2S] cluster is reported) and the distal cluster (designated as Aux II) is a [4Fe-4S] cluster. MftC is a RS-SPASM enzyme that performs the first modifying step in the biosynthesis of the ribosomally synthesized and post-translationally modified peptide (RiPP), mycofactocin. The ability of MftC to redox-flip, or accommodate both oxidative to redox neutral reactions, is certainly unique to the RS-SPASM subfamily. The Aux I and Aux II clusters are required for catalysis, consistent with results shown for QhpD, AnSME, SCIFF, and PqqE) [Mycobacterium ulcerans]; malfunction (the enzyme knockout (KO) mutant can neither cleave SAM nor modify MftA, consistent with the successful knockout of the RS cluster. Both Aux I and Aux II KO's are capable of catalyzing the reductive cleavage of SAM to form dAdo, suggesting that the RS cluster remains intact and in an active conformation in the mutated proteins. When assayed against MftA, both Aux I and Aux II KO's are incapable of converting MftA to MftA* or MftA**) [Mycobacterium ulcerans]; metabolism (following MftC modification, MftE hydrolyzes 3-amino-5-[(p-hydroxyphenyl) methyl]-4,4-dimethyl-2-pyrrolidinone (AHDP) moiety (MftA*) at the valine position, freeing AHDP from the peptide) [Mycobacterium ulcerans]; MtfC homology structure modelling using the structures of anSME (PDB ID 4K36), CteB (PDB ID 5WHY), or SuiB (PDB ID 5V1T) as templates. Identification of conserved cysteines in MftC, overview. The Aux I and Aux II clusters are required for catalysis [Mycobacterium ulcerans]; physiological function (MftC is a RS-SPASM enzyme that performs the first modifying step in the biosynthesis of the ribosomally synthesized and post-translationally modified peptide (RiPP), mycofactocin. The mycofactocin maturase, MftC, is a unique radical S-adenosylmethionine (RS, SAM) protein that catalyzes the oxidative decarboxylation and C-C bond formation on the precursor peptide MftA) [Mycobacterium ulcerans]
Variants: C251A (insoluble) [Mycobacterium ulcerans]; C251A (site-directed mutagenesis, the mutant is insoluble) [Mycobacterium ulcerans]; C258A (site-directed mutagenesis, the mutant shows no altered phenotype) [Mycobacterium ulcerans]; C269A (auxiliary [4Fe-4S] cluster I mutant, capable of catalyzing the reductive cleavage of SAM to form dAdo but incapable of converting MftA to MftA* or MftA**) [Mycobacterium ulcerans]; C269A (site-directed mutagenesis, an Aux I KO variant mutant, the mutant is soluble) [Mycobacterium ulcerans]; C269A/C323A (insoluble) [Mycobacterium ulcerans]; C269A/C323A (site-directed mutagenesis, an Aux I KO variant mutant, the mutant is insoluble) [Mycobacterium ulcerans]; C30A/C34A/C37A (site-directed mutagenesis, insoluble mutant) [Mycobacterium ulcerans]; C30A/C34A/C37A (insoluble) [Mycobacterium ulcerans]; C30A/C37A (radical S-adenosylmethionine mutant, can neither cleave SAM nor modify MftA) [Mycobacterium ulcerans]; C30A/C37A (site-directed mutagenesis, a RS KO variant double mutant) [Mycobacterium ulcerans]; C310A (site-directed mutagenesis, an Aux II KO variant mutant) [Mycobacterium ulcerans]; C310A/C341A (auxiliary [4Fe-4S] cluster II mutant, capable of catalyzing the reductive cleavage of SAM to form dAdo, incapable of converting MftA to MftA* or MftA**) [Mycobacterium ulcerans]; C310A/C341A (site-directed mutagenesis, an Aux II KO variant double mutant) [Mycobacterium ulcerans]; C323A (auxiliary [4Fe-4S] cluster I mutant, capable of catalyzing the reductive cleavage of SAM to form dAdo, incapable of converting MftA to MftA* or MftA**) [Mycobacterium ulcerans]; C323A (site-directed mutagenesis, an Aux I KO variant mutant, the mutant is soluble) [Mycobacterium ulcerans]; C341A (site-directed mutagenesis, an Aux II KO variant mutant) [Mycobacterium ulcerans]; EPR analysis of MftC variants with substrate bound providing insight to the function of the [Fe-S] clusters [Mycobacterium ulcerans]; systematical replacement of Cys residues by Ala. The RS KO could neither cleave SAM nor modify MftA, consistent with the successful knockout of the RS cluster. Activity assays for Aux I and Aux II KO's also provided insightful results. Both Aux I and Aux II KO's were capable of catalyzing the reductive cleavage of SAM to form dAdo (Figure 3A), suggesting that the RS cluster remained intact and in an active conformation in the mutated proteins. However, when assayed against MftA, both Aux I and Aux II KO's are incapable of converting MftA to MftA* or MftA** [Mycobacterium ulcerans]
Molecular weight: 42000 Da (recombinant His-tagged enzyme, gel filtration) [Mycobacterium ulcerans]
pH optimum: 8 (assay at) [Mycobacterium ulcerans]
Cloning: gene mftC, recombinant expression of His-tagged wild-type and mutant enzymes in Escherichia coli strain Bl21(DE3) [Mycobacterium ulcerans]
Purification: recombinant His-tagged wild-type and mutant enzymes from Escherichia coli strain Bl21(DE3) by nickel affinity chromatography to near homogeneity [Mycobacterium ulcerans]
Names used: mftC [Mycobacterium ulcerans]; mycofactocin biosynthetic protein [Mycobacterium ulcerans]; mycofactocin maturase [Mycobacterium ulcerans]

Haft, D. Bioinformatic evidence for a widely distributed, ribosomally produced electron carrier precursor, its maturation proteins, and its nicotinoprotein redox partners (2011), BMC Genomics, 12, 21 .
Organisms: Mycobacterium tuberculosis, Mycobacterium tuberculosis ATCC 25618, Mycobacterium tuberculosis H37Rv
Protein: mftC (P9WJ79) [Mycobacterium tuberculosis, Mycobacterium tuberculosis ATCC 25618, Mycobacterium tuberculosis H37Rv]
Natural substrates and products: C-terminal [mycofactocin precursor peptide]-glycyl-L-valyl-4-[2-aminoethenyl]phenol + S-adenosyl-L-methionine + AH2 -> C-terminal [mycofactocin precursor peptide]-glycyl-3-amino-5-[(4-hydroxyphenyl)methyl]-4,4-dimethylpyrrolidin-2-one + 5'-deoxyadenosine + L-methionine + A [Mycobacterium tuberculosis, Mycobacterium tuberculosis H37Rv, Mycobacterium tuberculosis ATCC 25618]
Substrates and products: Rv0693 likely targets a small peptide for modification [Mycobacterium tuberculosis, Mycobacterium tuberculosis H37Rv, Mycobacterium tuberculosis ATCC 25618]
Cofactors: S-adenosyl-L-methionine [Mycobacterium tuberculosis]
Function: evolution (the enzyme belongs to the PqqE-like rSAM protein family, part of the radical SAM domain superfamily. Members occur clustered with a well-conserved small polypeptide mycofactocin, similar in size to bacteriocins and PqqA, precursor of pyrroloquinoline quinone (PQQ). Partial phylogenetic profiling identifies the mycofactocin cluster. The mycofactocin precursor is modified by the gene Rv0693 family rSAM protein and other enzymes in its cluster. Rv0693 belongs to a branch of the radical SAM family in which known or presumed substrates are short peptides. The Rv0693 family radical SAM protein modifies the TIGR03969 family peptide to produce a bioactive molecule: a bacteriocin, a redox cofactor like PQQ, or a signaling metabolite such as Pep1357. The neighboring glycosyltransferase (Rv0696) likely also participates. Based on its near universal distribution in the genus Mycobacterium (among many other Actinobacteria), and analogy of its biosynthesis cluster to PQQ cofactor and bacteriocin biosynthesis clusters, the name mycofactocin is proposed for members of this family. Additional protein families co-cluster with the mycofactocin precursor, mycofactocin cluster-containing genomes and linked oxidoreductases, detailed overview) [Mycobacterium tuberculosis]; multiple sequence alignment of gene predictions for mycofactocin precursors, overview [Mycobacterium tuberculosis]; physiological function (the mycofactocin precursor is modified by the gene Rv0693 family rSAM protein and other enzymes in its cluster. It becomes an electron carrier molecule that serves in vivo as NDMA and other artificial electron acceptors do in vitro) [Mycobacterium tuberculosis]; physiological function (the mycofactocin precursor is modified by the Rv0693 family radical SAM protein and other enzymes in its cluster. It becomes an electron carrier molecule that serves in vivo as N,N-dimethyl-4-nitrosoaniline and other artificial electron acceptors do in vitro) [Mycobacterium tuberculosis]
Names used: mftC [Mycobacterium tuberculosis]; mycofactocin maturase [Mycobacterium tuberculosis]; Rv0693 [Mycobacterium tuberculosis]; [mycofactocin precursor peptide]-pyrrolidinone derivative synthase (UniProt) [Mycobacterium tuberculosis]

Khaliullin, B.; Ayikpoe, R.; Tuttle, M.; Latham, J. Mechanistic elucidation of the mycofactocin-biosynthetic radical S-adenosylmethionine protein, MftC (2017), J. Biol. Chem., 292, 13022-13033 .
Organisms: Mycobacterium ulcerans, Mycobacterium ulcerans Agy99
Protein: mftC (A0PM49) (mftC (A0PM49): cf. EC 1.3.98.7) [Mycobacterium ulcerans, Mycobacterium ulcerans Agy99]
Reaction and mechanism: C-terminal [mycofactocin precursor peptide]-glycyl-3-amino-5-[(4-hydroxyphenyl)methyl]-4,4-dimethylpyrrolidin-2-one + 5'-deoxyadenosine + L-methionine + A = C-terminal [mycofactocin precursor peptide]-glycyl-L-valyl-4-[2-aminoethenyl]phenol + S-adenosyl-L-methionine + AH2 (enzyme mechanism, detailed overview. MftC catalyzes the formation of two products from substrate MftA, 13C NMR and 1H NMR analysis of substrate, intermediates and products. The major product of the MftC reaction is a Val-Tyr* crosslinked peptide formed through two S-adenosylmethionine-dependent turnovers. The hydroxyl group on MftA Tyr30 is required for MftC catalysis) [Mycobacterium ulcerans]
Natural substrates and products: C-terminal [mycofactocin precursor peptide]-glycyl-L-valyl-4-[2-aminoethenyl]phenol + S-adenosyl-L-methionine + AH2 -> C-terminal [mycofactocin precursor peptide]-glycyl-3-amino-5-[(4-hydroxyphenyl)methyl]-4,4-dimethylpyrrolidin-2-one + 5'-deoxyadenosine + L-methionine + A [Mycobacterium ulcerans, Mycobacterium ulcerans Agy99]
Substrates and products: C-terminal [mycofactocin precursor peptide]-glycyl-L-valyl-4-[2-aminoethenyl]phenol + S-adenosyl-L-methionine + AH2 -> C-terminal [mycofactocin precursor peptide]-glycyl-3-amino-5-[(4-hydroxyphenyl)methyl]-4,4-dimethylpyrrolidin-2-one + 5'-deoxyadenosine + L-methionine + A (enzyme MftC catalyzes the oxidative decarboxylation of the C-terminal tyrosine (Tyr30) on the mycofactocin precursor peptide MftA. MftC catalyzes the formation of two MftA products annotated as MftA* and MftA**. The MftAM1W variant is used to increase the spectroscopic handle at 280 nm. The major product, MftA*, is a tyramine-valine-cross-linked peptide formed by MftC through two S-adenosylmethionine-dependent turnovers. In case of the reaction containing MftA M1W/V29A, HPLC analysis shows a a minor peak for MftA M1W/V29A* (10%) and a major peak for MftA M1W/V29A**. Substitution in the penultimate MftA Val29 position causes the accumulation of an MftA** minor product. The 1H-NMR spectrum indicates that this minor product contains an alpha/beta-unsaturated bond that likely arises from an aborted intermediate of MftA* synthesis) [Mycobacterium ulcerans, Mycobacterium ulcerans Agy99]; site-directed mutagenesis of MftA Tyr30 indicates that a labile proton is required for catalysis. SUbstrate mutants used are MftA M1W, MftA M1W/Y30F, MftA M1W/Y30S, and MftA M1W/Y30W [Mycobacterium ulcerans, Mycobacterium ulcerans Agy99]
Cofactors: S-adenosyl-L-methionine (MftC utilizes 2 eq of SAM to crosslink Tyr30 and Val29) [Mycobacterium ulcerans]
Activators (+): MftB (required for activity) [Mycobacterium ulcerans]
Function: evolution (MftC belongs to a subfamily of RS proteins that contain an about 100-amino acid C-terminal domain annotated as a SPASM domain, named after subtilosin A, pyrroloquinoline quinone, anaerobic sulfatase maturating enzyme, and mycofactocin) [Mycobacterium ulcerans]; physiological function (MftC catalyzes the formation of two isomeric products. The major product, MftA*, is a tyramine-valine-cross-linked peptide formed by MftC through two S-adenosylmethionine-dependent turnovers. The hydroxyl group on MftA Tyr30 is required for MftC catalysis. A substitution in the penultimate substrate MftA Val29 position causes the accumulation of an MftA** minor product which contains an alphabeta-unsaturated bond that likely arises from an aborted intermediate of MftA* synthesis) [Mycobacterium ulcerans]; physiological function (the enzyme substrate MftA is about 30-60 amino acids in length and contains a conserved C-terminal sequence (-IDGXCGVY). The C-terminus is putatively modified by the remaining gene products to form mycofactocin, which is anticipated to serve as a redox cofactor for other nicotinamide-dependent proteins. MftC is a radical S-adenosyl-L-methionine (RS) protein responsible for the first step of the biosynthesis of mycofactocin. MftC catalyzes the formation of two isomeric MftA products annotated as MftA* and MftA**. And MftC catalyzes the conversion of MftA** to MftA*. MftC catalyzes a diverse array of chemical transformations, catalytic mechanism, overview) [Mycobacterium ulcerans]
pH optimum: 7.5 (assay at) [Mycobacterium ulcerans]
Temperature optimum: 22 °C (assay at room temperature) [Mycobacterium ulcerans]
Cloning: gene mftC, recombinant expression of His-tagged enzyme from plasmid pPH151, which contains the isc operon, in Escherichia coli strain Bl21(DE3) [Mycobacterium ulcerans]
Purification: recombinant His-tagged enzyme from Escherichia coli strain BL21(DE3) by nickel affinity chromatography and ultrafiltration [Mycobacterium ulcerans]
Renaturation: reconstitution of purified recombinant His-tagged enzyme MftC by addition of DTT and FeCl3, followed by Na2S addition, and ultrafiltration [Mycobacterium ulcerans]
Names used: mftC [Mycobacterium ulcerans]; mycofactocin maturase [Mycobacterium ulcerans]; mycofactocin-biosynthetic radical S-adenosylmethionine protein [Mycobacterium ulcerans]

Bruender, N.A.; Bandarian, V. The creatininase homolog MftE from Mycobacterium smegmatis catalyzes a peptide cleavage reaction in the biosynthesis of a novel ribosomally synthesized post-translationally modified peptide (RiPP) (2017), J. Biol. Chem., 292, 4371-4381 .
Organisms: Mycolicibacterium smegmatis, Mycolicibacterium smegmatis ATCC 700084
Protein: mftC (A0QSB8) [Mycolicibacterium smegmatis, Mycolicibacterium smegmatis ATCC 700084]
Reaction and mechanism: C-terminal [mycofactocin precursor peptide]-glycyl-3-amino-5-[(4-hydroxyphenyl)methyl]-4,4-dimethylpyrrolidin-2-one + 5'-deoxyadenosine + L-methionine + A = C-terminal [mycofactocin precursor peptide]-glycyl-L-valyl-4-[2-aminoethenyl]phenol + S-adenosyl-L-methionine + AH2 (MftC abstracts a hydrogen atom from the beta-carbon of the C-terminal Tyr residue. The resulting radical species is stabilized by the adjacent phenol ring. One can envision at least two plausible routes both ending with the oxidative decarboxylation of the C-terminus. The top pathway shows transfer of the unpaired spin from the radical intermediate to a [4Fe-4S] cluster concomitant with decarboxylation to form the final product. Alternatively, the Calpha-COOH bond can be homolytically cleaved resulting in the formation of a radical-COOH species that can either be quenched to formate or CO2) [Mycolicibacterium smegmatis]
Natural substrates and products: C-terminal [mycofactocin precursor peptide]-glycyl-L-valyl-4-[2-aminoethenyl]phenol + S-adenosyl-L-methionine + AH2 -> C-terminal [mycofactocin precursor peptide]-glycyl-3-amino-5-[(4-hydroxyphenyl)methyl]-4,4-dimethylpyrrolidin-2-one + 5'-deoxyadenosine + L-methionine + A [Mycolicibacterium smegmatis, Mycolicibacterium smegmatis ATCC 700084]
Substrates and products: C-terminal [mycofactocin precursor peptide]-glycyl-L-valyl-4-[2-aminoethenyl]phenol + S-adenosyl-L-methionine + AH2 -> C-terminal [mycofactocin precursor peptide]-glycyl-3-amino-5-[(4-hydroxyphenyl)methyl]-4,4-dimethylpyrrolidin-2-one + 5'-deoxyadenosine + L-methionine + A (MftC catalyzes a radical-mediated oxidative decarboxylation of the C-terminal Tyr 30 in MftA and requires the presence of MftB) [Mycolicibacterium smegmatis, Mycolicibacterium smegmatis ATCC 700084]
Cofactors: Fe-S cluster (the enzyme contains several iron-sulfur clusters. Iron and sulfide analyses show that purified and reconstituted protein contains 10.8 mol of iron and 7.4 mol of sulfide per mol of MftC) [Mycolicibacterium smegmatis]; S-adenosyl-L-methionine [Mycolicibacterium smegmatis]; [4Fe-4S] cluster [Mycolicibacterium smegmatis]
Activators (+): MftB (the putative radical SAM enzyme, MftC, oxidatively decarboxylates the C-terminus of the MftA peptide in the presence of the accessory protein MftB. MftB may be playing a role analogous to PqqD by binding the peptide substrate to facilitate binding to the MftC for chemistry) [Mycolicibacterium smegmatis]
Function: evolution (enzyme MftC is a member of the radical S-adenosyl-L-methionine (SAM) superfamily, based on the presence of the CxxxCxxC motif) [Mycolicibacterium smegmatis]; metabolism (the MftA peptide belongs to the ribosomally-synthesized post-translationally modified peptides, RiPPs, that are encoded in the genomes of a wide variety of microorganisms. The mature RiPPs are derived from a precursor peptide, which is encoded by an orf in the genome, that is often extensively modified post-translationally. Interestingly, the orfs encoding for the modification enzymes are often clustered near the orf encoding for the precursor peptide in the genome of many RiPP producing organisms. Bioinformatic analysis shows that three of the orfs (mftA, mftB, and mftC) are clustered in at least 336 genomes (based on the interpro family IPR023850 for the mftB gene product MftB)) [Mycolicibacterium smegmatis]; physiological function (the putative radical SAM enzyme, MftC, oxidatively decarboxylates the C-terminus of the MftA peptide in the presence of the accessory protein MftB. The MftA peptide belongs to the ribosomally-synthesized post-translationally modified peptides, RiPPs, that are encoded in the genomes of a wide variety of microorganisms, in close proximity to orfs that encode enzymes which carry out extensive modifications. Members of the radical S-adenosyl-L-methionine (SAM) superfamily have been identified in these biosynthetic clusters) [Mycolicibacterium smegmatis]
Cloning: gene mftC, recombinant expression of His-tagged enzyme in Escherichia coli strain Bl21(DE3) [Mycolicibacterium smegmatis]
Purification: recombinant His-tagged enzyme from Escherichia coli strain Bl21(DE3) by nickel affinity chromatography to near homogeneity/over 95% purity [Mycolicibacterium smegmatis]
Names used: mftC [Mycolicibacterium smegmatis]; mycofactocin maturase [Mycolicibacterium smegmatis]